PLPPR1 (Homo sapiens): relations recorded in Comparative Toxicogenomics Database
This database curates links between chemicals and genes. Its gene-to-gene pairs are inferred by rule, often only because both genes are linked to the same chemical, so the cited papers may not show a direct effect.

PLPPR1 has its expression controlled by PPARA [PMID 19710929].
PLPPR1 is affected by 2,3,7,8-tetrachlorodibenzodioxine [PMID 20106945, 21632981, 21802500, 22298810, 32109520]; N-methyl-4-phenylpyridinium [PMID 24810058]; O-methyleugenol [PMID 32234424]; aflatoxin B1 [PMID 21641981, 23630614]; ampicillin [PMID 21632981]; benzo[a]pyrene [PMID 20106945, 21632981, 21802500, 22316170]; copper(II) sulfate [PMID 19549813]; cyclosporin A [PMID 20106945, 21632981, 25562108, 27989131]; ethyl methanesulfonate [PMID 23649840]; formaldehyde [PMID 23649840]; methyl methanesulfonate [PMID 23649840]; methylmercury chloride [PMID 23103053, 23179753]; pirinixic acid [PMID 19710929]; quercetin [PMID 21632981]; quinolin-8-ol [PMID 21632981]; silicon dioxide [PMID 23806026]; valproic acid [PMID 24383497, 25979313]; zinc sulfate [PMID 16330358].